Relations of Homo sapiens GDF11 in Comparative Toxicogenomics Database, through Pathway Commons
Gene-to-gene relations here were derived automatically, often by joining two papers through a shared chemical. They need not mean that one gene acts on the other.

GDF11 has its expression controlled by TGFB1 [PMID 30165855].
GDF11 is affected by 17beta-estradiol [PMID 30165855]; Delta(9)-tetrahydrocannabinol [PMID 29691375]; N(alpha)-methyl-L-tryptophan [PMID 31054353]; N-Nitrosopyrrolidine [PMID 32234424]; O-methyleugenol [PMID 32234424]; acrylamide [PMID 28959563, 32763439]; all-trans-retinoic acid [PMID 17196394, 33167477]; aristolochic acid A [PMID 33212167]; benzo[a]pyrene [PMID 32234424]; bisphenol A [PMID 33376534]; doxorubicin [PMID 29803840]; methyl methanesulfonate [PMID 23649840]; paracetamol [PMID 29067470, 33387578]; propanal [PMID 26079696]; quercetin [PMID 21632981]; sulforaphane [PMID 31838189]; sunitinib [PMID 31533062]; trichostatin A [PMID 28542535]; valproic acid [PMID 29154799].